Loss of drebrin leads to Synaptic dysfunction
Key event relationship 2807, AOP-Wiki
Upstream event: Loss of drebrin
Downstream event: Synaptic dysfunction

Taxa (evidence): Homo sapiens (high), Rattus norvegicus (high), Mus musculus (high)
Life stages: During development and at adulthood (moderate)
Sex: Unspecific (high)

Part of:
- Neuron defect induced early behavioral change (AOP 471)

Description:
Loss of drebrin from dendritic spines impairs the structural and functional integrity of synapses. In animal models and cultured hippocampal neurons, reduced drebrin levels disrupt actin dynamics, leading to decreased dendritic spine density, altered spine morphology, and consequently impaired synaptic function in neuron-neuron interactions. Studies indicate that drebrin loss—whether induced by genetic deletion, antisense oligonucleotides, or Egr-1–mediated downregulation—also restricts microtubule entry into spines and alters receptor complex formation. Reduced spine density and deficits in excitatory transmission were observed. Diminished drebrin disrupts actin- and microtubule-dependent spine organization, compromises postsynaptic protein clustering, and impairs NMDAR function, thereby inducing synaptic dysfunction.
Downregulationof drebrin A expression by antisense oligonucleotides resulted in distuption of PSD-95 clustering andd synaptic integrity (Takahashi, et al. 2003). Drebrin A up-regulation plays a pivotal role in spine morphogenesis and activity-dependent synaptic targeting of NMDA receptors (Takahashi, et al. 2006). Downregulation of drebrin A led to a decrease of both glutamatergic and GABAergic synaptic activity (Ivanov et al., 2009). Level of protein complexes containing dopamine receptor D1/dopamine receptor D2, 5-hydroxytryptamine receptor 1A (5-HT1(A)R), and 5-hydroxytryptamine receptor 7 (5-HT7R) were significantly reduced in hippocampus of drebrin knockout mice (Jung et al. 2015). Drebrin A facilitates the trafficking of NMDAR cargos in an F-actin-dependent manner to mediate homeostatic plasticity (Aoki and Sherpa, 2017). The prolonged intracellular Ca2+ increase in dendritic spines of neurons inhibits the re-accumulation of DF-actin, resulting in facilitation of AMPAR endocytosis (Sekino st al. 2017)

Evidence collection:
PubMed
Elicit: Drebrin Loss and Synaptic Dysfunction

Weight of evidence:
Although normalized SYP and SYT levels were preserved, DRB was reduced by approximately 40% in the hippocampus of MCI and AD compared to NCI subjects (Counts, et al. 2012)
Beta-amyloid (Abeta) was directly involved in PAK signaling deficits and drebrin loss in Abeta oligomer-treated hippocampal neurons and in the Appswe transgenic mouse model bearing a double mutation leading to higher Abeta production (Zhao, et al. 2006)

Biological plausibility:
high

Empirical evidence:
Downregulationof drebrin A expression by antisense oligonucleotides resulted in distuption of PSD-95 clustering andd synaptic integrity (Takahashi, et al. 2003). Drebrin A up-regulation plays a pivotal role in spine morphogenesis and activity-dependent synaptic targeting of NMDA receptors (Takahashi, et al. 2006) Downregulation of drebrin A led to a decrease of both glutamatergic and GABAergic synaptic activity (Ivanov et al., 2009). Level of protein complexes containing dopamine receptor D1/dopamine receptor D2, 5-hydroxytryptamine receptor 1A (5-HT1(A)R), and 5-hydroxytryptamine receptor 7 (5-HT7R) were significantly reduced in hippocampus of drebrin knockout mice (Jung et al. 2015). Drebrin A facilitates the trafficking of NMDAR cargos in an F-actin-dependent manner to mediate homeostatic plasticity (Aoki and Sherpa, 2017).

Known modulating factors:
Modulating Factor (MF) | MF Specification | Effect(s) on the KER | Reference(s)
Egr-1 | high | increase | Cho, et al. 2017
beta-amyloid (Abeta) | high | enhanceing | Zhao, et al. 2006

Quantitative understanding:
Although normalized SYP and SYT levels were preserved, DRB was reduced by approximately 40% in the hippocampus of MCI and AD compared to NCI subjects (Counts, et al. 2012)
An effective expression of drebrin improves cognitive abilities and alleviates lesions in an AD mouse model. (Liu Y, et al. 2017)

Time scale:
Antisense oligonucleotides A few days during synaptogenesis (Takahashi, et al 2003)

References:
Appearance order
Takahashi H, Sekino Y, Tanaka S, Mizui T, Kishi S, Shirao T. Drebrin-dependent actin clustering in dendritic filopodia governs synaptic targeting of postsynaptic density-95 and dendritic spine morphogenesis. J Neurosci. 2003 Jul 23;23(16):6586-95. doi: 10.1523/JNEUROSCI.23-16-06586.2003. PMID: 12878700; PMCID: PMC6740629.
Takahashi H, Mizui T, Shirao T. Down-regulation of drebrin A expression suppresses synaptic targeting of NMDA receptors in developing hippocampal neurones. J Neurochem. 2006 Apr;97 Suppl 1:110-5. doi: 10.1111/j.1471-4159.2005.03536.x. PMID: 16635259.
Ivanov A, Esclapez M, Pellegrino C, Shirao T, Ferhat L. Drebrin A regulates dendritic spine plasticity and synaptic function in mature cultured hippocampal neurons. J Cell Sci. 2009 Feb 15;122(Pt 4):524-34. doi: 10.1242/jcs.033464. Epub 2009 Jan 27. PMID: 19174472.
Jung G, Kim EJ, Cicvaric A, Sase S, Gröger M, Höger H, Sialana FJ, Berger J, Monje FJ, Lubec G. Drebrin depletion alters neurotransmitter receptor levels in protein complexes, dendritic spine morphogenesis and memory-related synaptic plasticity in the mouse hippocampus. J Neurochem. 2015 Jul;134(2):327-39. doi: 10.1111/jnc.13119. Epub 2015 Apr 29. PMID: 25865831.
Aoki C, Sherpa AD. Making of a Synapse: Recurrent Roles of Drebrin A at Excitatory Synapses Throughout Life. Adv Exp Med Biol. 2017;1006:119-139. doi: 10.1007/978-4-431-56550-5_8. PMID: 28865018.
Sekino Y, Koganezawa N, Mizui T, Shirao T. Role of Drebrin in Synaptic Plasticity. Adv Exp Med Biol. 2017;1006:183-201. doi: 10.1007/978-4-431-56550-5_11. PMID: 28865021.
Counts SE, He B, Nadeem M, Wuu J, Scheff SW, Mufson EJ. Hippocampal drebrin loss in mild cognitive impairment. Neurodegener Dis. 2012;10(1-4):216-9. doi: 10.1159/000333122. Epub 2012 Feb 4. PMID: 22310934; PMCID: PMC3363353.
Cho C, MacDonald R, Shang J, Cho MJ, Chalifour LE, Paudel HK. Early growth response-1-mediated down-regulation of drebrin correlates with loss of dendritic spines. J Neurochem. 2017 Jul;142(1):56-73. doi: 10.1111/jnc.14031. Epub 2017 Apr 26. PMID: 28369888.
Zhao L, Ma QL, Calon F, Harris-White ME, Yang F, Lim GP, Morihara T, Ubeda OJ, Ambegaokar S, Hansen JE, Weisbart RH, Teter B, Frautschy SA, Cole GM. Role of p21-activated kinase pathway defects in the cognitive deficits of Alzheimer disease. Nat Neurosci. 2006 Feb;9(2):234-42. doi: 10.1038/nn1630. Epub 2006 Jan 15. PMID: 16415866.
Liu Y, Xu YF, Zhang L, Huang L, Yu P, Zhu H, Deng W, Qin C. Effective expression of Drebrin in hippocampus improves cognitive function and alleviates lesions of Alzheimer's disease in APP (swe)/PS1 (ΔE9) mice. CNS Neurosci Ther. 2017 Jul;23(7):590-604. doi: 10.1111/cns.12706. Epub 2017 Jun 8. PMID: 28597477; PMCID: PMC6492767.
Ishizuka Y, Shimizu H, Takagi E, Kato M, Yamagata H, Mikuni M, Shirao T. Histone deacetylase mediates the decrease in drebrin cluster density induced by amyloid beta oligomers. Neurochem Int. 2014 Oct;76:114-21. doi: 10.1016/j.neuint.2014.07.005. Epub 2014 Jul 21. PMID: 25058791.